D-aspartate(1-) (Homo sapiens): relations recorded in Recon X
Pathway Commons derived these pairs by rule from the database's reactions. Any PMIDs belong to those reactions, and may not test the pair.

D-aspartate(1-) is used to produce Oxaloacetate [PMID 9820813, 12209855]; ammonium [PMID 9820813, 12209855]; hydrogen peroxide [PMID 9820813, 12209855].